SFH5 (Phosphatidylinositol transfer protein SFH5, P47008), Saccharomyces cerevisiae S288c

Lipid metabolism enzyme curated in SwissLipids (SLP:000000358). Curated reactions: 1.

- 1,2-diacyl-sn-glycero-3-phospho-1D-myo-inositol => 1,2-diacyl-sn-glycero-3-phospho-1D-myo-inositol [RHEA:38692]